Curated chemical-gene interactions, Comparative Toxicogenomics Database
Organism: Rattus norvegicus

Effects on cell and tissue processes:
- the compound results in decreased regulation of heart rate, in Cardiovascular System (PMID 10218729)

Compound: FR 172516 (MeSH C119282)
